A drug

Properties:
Formula: C4H8O2
Exact mass: 88.0524
Mol weight: 88.11

Efficacy:
Pharmaceutic aid (solvent)

This drug is Ethyl acetate (NF).
KEGG drug D02319

Comment:
Same as: C00849

Cross-references:
CAS: 141-78-6
PubChem: 7849378
PDB-CCD: EEE[PDBj]
LigandBox: D02319
NIKKAJI: J2.952A
